NAD salvage pathway III

Organism: Homo sapiens
Source: HumanCyc 17.1

Identifier: PWY3O-4106
Synonyms: nicotinamide riboside salvage pathway; nicotinamide adenine dinucleotide salvage
Pathway class: NAD Biosynthesis
Evidence: computational, experimental
References: PMID 15137942

Summary:
General Background Nicotinamide adenine dinucleotide (NAD) and its phosphorylated derivative, nicotinamide adenine dinucleotide phosphate (NADP) are two of the most important coenzymes in redox reactions in the cell. Generally, NAD is involved in catabolic reactions, while NADP is involved in anabolic reactions. Because of the positive charge on the nitrogen atom in the nicotinamide ring, the oxidized forms of these compounds are often depicted as NAD+ and NADP+, respectively. Most oxidation reactions in cells are accomplished by the removal of hydrogen atoms. In reactions where NAD or NADP participate, two hydrogen atoms are typically removed from the substrate. During the reduction of NAD+ (or NADP+) the molecule acquires two electrons and one proton, while the second proton is released into the medium. Thus a typical reaction involving NAD is in the form: NAD+ + 2H -> NADH + H+ Additional roles for NAD in the cell have been suggested, including involvement in transcriptional regulation, longevity, and age-associated diseases. NAD is synthesised via two major pathways in humans; the de novo pathway, and the salvage pathway. In humans the de novo pathway starts with tryptophan (NAD biosynthesis II (from tryptophan)). About This Pathway In addition to de novo synthesis of NAD (NAD biosynthesis II (from tryptophan)) and regeneration from nicotinamide degradation products and extracellular nicotinate (NAD salvage pathway I (PNC VI cycle)), human posseses an additional route for synthesizing NAD, called the nicotinamide riboside salvage pathway [PMID 15137942]. In this pathway 1-(β-D ribofuranosyl)nicotinamide is converted to β-nicotinamide D-ribonucleotide and subsequently to NAD+, in reactions catalyzed by the enzymes MONOMER-13653 and ENZRXN-14563.

Reactions in order:
1. 1-(β-D ribofuranosyl)nicotinamide + ATP => ADP + H+ + β-nicotinamide D-ribonucleotide (EC 2.7.1.22; RIBOSYLNICOTINAMIDE-KINASE-RXN)
   enzyme: Nicotinamide riboside kinase 1, encoded by NMRK1
   enzyme: Nicotinamide riboside kinase 2, encoded by NMRK2
2. H+ + β-nicotinamide D-ribonucleotide + ATP => diphosphate + NAD+ (EC 2.7.7.1; 2.7.7.1-RXN)
   enzyme: Nicotinamide mononucleotide adenylyltransferase 2, encoded by NMNAT2
   enzyme: Nicotinamide mononucleotide adenylyltransferase 1, encoded by NMNAT1
   enzyme: Nicotinamide mononucleotide adenylyltransferase 3, encoded by NMNAT3

Genes (5): NMRK1, NMRK2, NMNAT2, NMNAT1, NMNAT3
